Category: Kleisins
Organism: Homo sapiens
Source: HGNC, mainclass

Members (4):
1. NCAPH, RAD21, RAD21L1, REC8